TORC 1 complex
Organism: Saccharomyces cerevisiae S288C
Source: CYC2008 curated catalogue

Subunits:
- KOG1
- LST8
- TCO89
- TOR1

Method: Affinity Capture-Western,Affinity Capture-MS
References: PMID 14736892